Organism: Geobacter metallireducens (strain ATCC 53774 / DSM 7210 / GS-15)

Sub-pathway: CoA from (R)-pantothenate
Step 1 of 5: Type III pantothenate kinase, gene coaX (Gmet_1986), UniProt Q39U59, EC 2.7.1.33
  (R)-pantothenate + ATP = (R)-4'-phosphopantothenate + ADP + H(+) [RHEA:16373]
  Cofactors: NH4(+), K(+)
  Location: Cytoplasm
  Evidence for the pathway: by sequence model
Step 4 of 5: Phosphopantetheine adenylyltransferase, gene coaD (Gmet_1759), UniProt Q39UT4, EC 2.7.7.3
  (R)-4'-phosphopantetheine + ATP + H(+) = 3'-dephospho-CoA + diphosphate [RHEA:19801]
  Cofactors: Mg(2+)
  Location: Cytoplasm
  Function: Reversibly transfers an adenylyl group from ATP to 4'-phosphopantetheine, yielding dephospho-CoA (dPCoA) and pyrophosphate.
  Evidence for the pathway: by sequence model
Step 5 of 5: Dephospho-CoA kinase, gene coaE (Gmet_3026), UniProt Q39R83, EC 2.7.1.24
  3'-dephospho-CoA + ATP = ADP + CoA + H(+) [RHEA:18245]
  Location: Cytoplasm
  Function: Catalyzes the phosphorylation of the 3'-hydroxyl group of dephosphocoenzyme A to form coenzyme A.
  Evidence for the pathway: by sequence model

Pathway: coenzyme A biosynthesis (cofactor biosynthesis) in Geobacter metallireducens (strain ATCC 53774 / DSM 7210 / GS-15).
